EC 2.7.11.24: mitogen-activated protein kinase (BRENDA) (part 5 of 24)

Substrates and products (continued):
- ATP + c-Jun -> ADP + phosphorylated c-Jun (recombinant GST-tagged substrate, the reaction is performed by activated phosphorylated JNK3); Rattus norvegicus [Buckley 2004]
- ATP + c-Jun -> ADP + phosphorylated c-Jun (substrate of JNK, binding via delta domain of c-Jun substrate); Homo sapiens [Biondi 2003]
- ATP + c-Jun activation domain -> ADP + phosphorylated c-Jun activation domain (JNK2 binds c-Jun approximately 25 times more efficiently than JNK1); Homo sapiens [Kallunki 1994]
- ATP + c-Jun activation domain -> ADP + phosphorylated c-Jun activation domain (enzyme binds to the c-Jun transactivation domain and phosphorylates it on Ser63 and Ser73); Homo sapiens [Derijard 1994]
- ATP + c-Jun transcription factor -> ADP + phosphorylated c-Jun transcription factor (JNK phosphorylates the N-terminal transactivation domain of c-Jun transcription factor); Homo sapiens [De 2009a, De 2010]
- ATP + casein -> ADP + phosphocasein (substrate of Hog1); Saccharomyces cerevisiae [Zhu 2000]
- ATP + cdc42 -> ADP + phosphorylated cdc42 (substrate of Gic2); Saccharomyces cerevisiae [Zhu 2000]
- ATP + COP1-interacting protein 7 -> ADP + phosphorylated COP1-interacting protein 7; Arabidopsis thaliana [Rayapuram 2018]
- ATP + DAETVNQTSHPTEEEAQVTVSSNADVEDSHETVSPR -> ADP + DAETVNQTSHPTEEEAQVTVSSNADVEDSHETVpSPR; Arabidopsis thaliana [Rayapuram 2018]
- ATP + DIQGSDNAIPLSPQWLLSKPGENK -> ADP + DIQGSDNAIPLpSPQWLLSKPGENK; Arabidopsis thaliana [Rayapuram 2018]
- ATP + DLSMNKFDWDHPLHLQPMSPTTVK -> ADP + DLSMNKFDWDHPLHLQPMpSPTTVK; Arabidopsis thaliana [Rayapuram 2018]
- ATP + EB1c -> ADP + phosphorylated EB1c (the microtubule plus end protein, recombinant GST-tagged substrate protein, phosphorylation on a threonine residue); Arabidopsis thaliana [Kohoutova 2015]
- ATP + EGF receptor peptide -> ADP + phosphorylated EGF receptor peptide; Mus musculus [Zhang 2008]
- ATP + Elk-1 -> ADP + phosphorylated Elk-1 (an ETS family transcription factor with modified D-site by swapping two hydrophobic residues); Homo sapiens [Bardwell 2015]
- ATP + Elk1 -> ADP + phosphorylated Elk1; Rattus norvegicus [Murphy 2006]
- ATP + Elk1 -> ADP + phosphorylated Elk1 (recombinant GST-tagged Elk1, substrate of ERK2); Mus musculus [Matsuura 2005]
- ATP + Elk1 -> ADP + phosphorylated Elk1 (recombinant GST-tagged substrate, the reaction is performed by activated phosphorylated ERK2); Rattus norvegicus [Buckley 2004]
- ATP + Elk1 -> ADP + phosphorylated Elk1 (recombinant GST-tagged substrate, the reaction is performed by activated phosphorylated JNK3); Rattus norvegicus [Buckley 2004]
- ATP + ELKERK -> ? (ERK1); synthetic construct [Fernandes 2007]
- ATP + epsin N-terminal homology domain-containing protein -> ADP + phosphorylated epsin N-terminal homology domain-containing protein; Arabidopsis thaliana [Rayapuram 2018]
- ATP + ERKMEK1 -> ? (ERK1); synthetic construct [Fernandes 2007]
- ATP + ERKMEK2 -> ? (ERK1); synthetic construct [Fernandes 2007]
- ATP + ERKSTE7 -> ? (ERK1); synthetic construct [Fernandes 2007]
- ATP + ERKSub -> ? (ERK1 and p38alpha kinase); synthetic construct [Fernandes 2007]
- ATP + Ets-1 -> ADP + phosphorylated Ets-1; Rattus norvegicus [Fahrenholz 2009]
- ATP + FDWDHPLHLQPMSPTTVK -> ADP + FDWDHPLHLQPMpSPTTVK; Arabidopsis thaliana [Rayapuram 2018]
- ATP + FITC-Aca-Ala-Ala-Ala-Thr-Gly-Pro-Leu-Ser-Pro-Gly-Pro-Phe-Ala-NH2 -> ADP + phosphorylated FITC-Aca-Ala-Ala-Ala-Thr-Gly-Pro-Leu-Ser-Pro-Gly-Pro-Phe-Ala-NH2 (FITC-labeled ERK substrate peptide); Homo sapiens [Daouti 2009]
- ATP + FKVTSADLSPK -> ADP + FKVTSADLpSPK; Arabidopsis thaliana [Rayapuram 2018]
- ATP + focal adhesion kinase -> ADP + phosphorylated focal adhesion kinase (phosphorylation of FAK at S910, which promotes the disassembly of focal adhesion (hemidesmosome disruption) during cell migration); Homo sapiens [Choi 2015]
- ATP + fructose-2,6-bisphosphatase -> ADP + phosphorylated fructose-2,6-bisphosphatase; Arabidopsis thaliana [Rayapuram 2018]
- ATP + FTDSALASAVFSPTHK -> ADP + FTDSALASAVFpSPTHK; Arabidopsis thaliana [Rayapuram 2018]
- ATP + GATA type zinc finger transcription factor family protein -> ADP + phosphorylated GATA type zinc finger transcription factor family protein; Arabidopsis thaliana [Rayapuram 2018]
- ATP + Gic2 -> ADP + phosphorylated Gic2 (substrate of Fus3, and of Hog1); Saccharomyces cerevisiae [Zhu 2000]
- ATP + GMVSSGGPVSPGPVYPGGRPGAGGLMPGMPGTR -> ADP + GMVSSGGPVpSPGPVYPGGRPGAGGLMPGMPGTR; Arabidopsis thaliana [Rayapuram 2018]
- ATP + GST-c-Jun -> ADP + phosphorylated GST-c-Jun (substrate in kinase activity assay); Homo sapiens [Hope 2009]
- ATP + HAP5 cation-chloride co-transporter 1 -> ADP + phosphorylated HAP5 cation-chloride co-transporter 1; Arabidopsis thaliana [Rayapuram 2018]
- ATP + heat shock factor 1 -> ADP + phosphorylated heat shock factor 1 (phosphorylation at Ser-326, Ser-303 and Ser-307, better substrate for p38gamma than for any of the other p38 isoforms); Homo sapiens [Naidu 2016]
- ATP + histone H1 -> ADP + phospho-histone H1 (substrate of Hog1); Saccharomyces cerevisiae [Zhu 2000]
- ATP + Hog1D -> ADP + phospho-Hog1D (substrate of Hog1); Saccharomyces cerevisiae [Zhu 2000]
- ATP + Hot1p -> ADP + phosphorylated Hot1p (substrate of Hog1p); Saccharomyces cerevisiae [Edmunds 2004]
- ATP + Hsl1 -> ADP + phospho-Hsl1 (substrate of Hog1); Saccharomyces cerevisiae [Zhu 2000]
- ATP + human glucocorticoid receptor -> ADP + phosphorylated human glucocorticoid receptor (specific phosphorylation at Ser211 by p38 MAPK); Homo sapiens [Miller 2005]
- ATP + HVVDEPANEEKPSESSAALSPEK -> ADP + HVVDEPANEEKPSESSAALpSPEK; Arabidopsis thaliana [Rayapuram 2018]
- ATP + iqd2 IQ-domain 2 -> ADP + phosphorylated iqd2 IQ-domain 2; Arabidopsis thaliana [Rayapuram 2018]
- ATP + iqd32 IQ-domain 31 -> ADP + phosphorylated iqd32 IQ-domain 31; Arabidopsis thaliana [Rayapuram 2018]
- ATP + iqd32 IQ-domain 32 -> ADP + phosphorylated iqd32 IQ-domain 32; Arabidopsis thaliana [Rayapuram 2018]
- ATP + IRS-1 -> ADP + phosphorylated IRS-1 (phosphorylation of the insulin receptor substrate IRS-1 at serine 307); Homo sapiens [Humphries 2009]
- ATP + JAL30 PYK10-binding protein 1 -> ADP + phosphorylated JAL30 PYK10-binding protein 1; Arabidopsis thaliana [Rayapuram 2018]
- ATP + JunD -> ADP + phosphorylated JunD; Rattus norvegicus [Murphy 2006]
- ATP + KFSEQNIGAPPSYEEAVSDSRSPVYSER -> ADP + KFpSEQNIGAPPSYEEAVSDSRpSPVYSER; Arabidopsis thaliana [Rayapuram 2018]
- ATP + La protein 1 -> ADP + phosphorylated La protein 1; Arabidopsis thaliana [Rayapuram 2018]
- ATP + Lin-1 -> ADP + phosphorylated Lin-1 (Lin-1 is an ETS transcription factor, substrate of ERK2, binding via the docking sequence of the substrate); Homo sapiens [Biondi 2003]
- ATP + MAP65-1 -> ADP + phosphorylated MAP65-1 (microtubule-associated protein, phosphorylation in vitro by MPK6, recombinant GST-tagged substrate protein); Arabidopsis thaliana [Kohoutova 2015]
- ATP + MAPK -> ADP + phosphorylated MAPK; Homo sapiens [Beretta 2009]
- ATP + MAPKAP kinase-2 -> ADP + phosphorylated MAPKAP kinase-2; Homo sapiens [Goedert 1997]
- ATP + MAPKAP kinase-3 -> ADP + phosphorylated MAPKAP kinase-3; Homo sapiens [Goedert 1997]
- ATP + MAPKAPK2-peptide -> ADP + phosphorylated MAPKAPK2-peptide (the peptide substrate is derived from a sequence of a mitogen-activated protein kinase activated protein kinase-2, MAPKAPK2, phopshorylation site); Homo sapiens [Tudan 2004]
- ATP + MBP -> ADP + phospho-MBP (substrate of Hog1); Saccharomyces cerevisiae [Zhu 2000]
- ATP + MEK -> ADP + phosphorylated MEK (product: binding to ERK requires docking domain and the kinase interaction motif); Rattus norvegicus [Murphy 2006]
- ATP + Mek1 -> ADP + phospho-Mek1 (substrate of Hog1); Saccharomyces cerevisiae [Zhu 2000]
- ATP + MEK1ERK -> ? (ERK1 and p38alpha kinase); synthetic construct [Fernandes 2007]
- ATP + MEK2ERK -> ? (ERK1 and p38alpha kinase); synthetic construct [Fernandes 2007]
- ATP + mitogen-activated protein kinase phosphatase 1 -> ADP + phosphorylated mitogen-activated protein kinase phosphatase 1; Arabidopsis thaliana [Rayapuram 2018]
- ATP + MK2 -> ADP + phosphorylated MK2; Homo sapiens, Salmo salar, Salmo salar Aquagen standard [ter Haar 2007, Hansen 2007]
- ATP + MKS1 -> ADP + phosphorylated MSK1 (substrate of MPK4); Arabidopsis thaliana [Andreasson 2005]
- ATP + MMP-9 -> ADP + phosphorylated MMP-9 (activity of p38 MAP kinase); Homo sapiens [Lee 2008b]
- ATP + Mps1 -> ADP + phosphorylated Mps1 (Mps1 phosphorylation by MAPK at S844, spindle checkpoint requires phosphorylation at S844, may create a phosphoepitope that allows Mps1 to interact with kinetochores); Xenopus laevis [Zhao 2006]
- ATP + multifunctional protein CAD -> ADP + phosphorylated multifunctional protein CAD (phosphorylation at Thr456, native and recombinant CAD); Homo sapiens [Sigoillot 2005]
- ATP + multifunctional protein CAD -> ADP + phosphorylated multifunctional protein CAD (phosphorylation at Thr456, native and recombinant multifunctional protein CAD); Mesocricetus auratus [Sigoillot 2005]
- ATP + myelin basic protein -> ADP + a phosphorylated myelin basic protein (substrate in kinase assay); Solanum peruvianum [Hyun 2010]
- ATP + myelin basic protein -> ADP + phosphorylated myelin basic protein; Dictyostelium discoideum, Medicago sativa, Nicotiana tabacum, Echinococcus multilocularis, Zea mays [Gaskins 1994, Jonak 1995, Wilson 1995, Spiliotis 2006, Gelmedin 2008, Ding 2009]
- ATP + myelin basic protein -> ADP + phosphorylated myelin basic protein (substrate in in vitro kinase assay); Homo sapiens [Montalban 2010]
- ATP + myelin basic protein -> ADP + phosphorylated myelin basic protein (substrate of ERK2); Mus musculus [Matsuura 2005]
- ATP + Net -> ADP + phosphorylated Net (an ETS family transcription factor with modified D-site by swapping two hydrophobic residues); Homo sapiens [Bardwell 2015]
- ATP + NLSLNPTASAAPVTPPKKDDKPEDILFK -> ADP + NLSLNPTASAAPVpTPPKKDDKPEDILFK; Arabidopsis thaliana [Rayapuram 2018]
- ATP + NTEEGEMVNNNVSPMMHSR -> ADP + NTEEGEMVNNNVpSPMMHSR; Arabidopsis thaliana [Rayapuram 2018]
- ATP + NVEKVEEIRSPQTINK -> ADP + NVEKVEEIRpSPQTINK; Arabidopsis thaliana [Rayapuram 2018]
- ATP + p38 -> ADP + phosphorylated p38; Rattus norvegicus [Lizarraga-Mollinedo 2010]
- ATP + phosphoenolpyruvate carboxykinase 1 -> ADP + phosphorylated phosphoenolpyruvate carboxykinase 1; Arabidopsis thaliana [Rayapuram 2018]
- ATP + phospholipase C-gamma1 -> ADP + phosphorylated phospholipase C-gamma1 (recombinant substrate, the reaction is performed by activated phosphorylated ERK2); Rattus norvegicus [Buckley 2004]
- ATP + protein -> ADP + phosphoprotein (Ser/Thr kinase); Mus musculus [Turgeon 2000]
- ATP + protein -> ADP + phosphoprotein (autophosphorylates both Thr and Tyr residues); Homo sapiens [Mohit 1995]
- ATP + protein -> ADP + phosphoprotein (autophosphorylation); Homo sapiens, Nicotiana tabacum [Charest 1993, Wilson 1995]
- ATP + protein -> ADP + phosphoprotein (autophosphorylation on both tyrosine and threonine residues, autophosphorylation is probably involved in the MAP kinase activation process in vitro, but it may not be sufficient for full activation); Rattus norvegicus [Seger 1991]
- ATP + protein -> ADP + phosphoprotein (proline-directed kinase); Rattus norvegicus [Kyriakis 1994]
- ATP + protein APP -> ADP + phosphorylated protein APP; Homo sapiens [Shin 2009]
- ATP + protein ATF2 -> ADP + phosphorylated protein ATF2; Mus musculus [Fitzgerald 2003]
- ATP + protein ATF2 -> ADP + phosphorylated protein ATF2 (recombinant GST-tagged ATF2 substrate); Homo sapiens [Uddin 2004]
- ATP + protein ATF2 -> ADP + phosphorylated protein ATF2 (recombinant GST-tagged ATF2DELTA115); Homo sapiens [Szafranska 2005a]
- ATP + protein EGFRP -> ADP + phosphorylated protein EGFRP (epidermal growth factor receptor peptide, substrate in kinase activity assay); Homo sapiens [Hope 2009]
- ATP + protein tyrosine kinase 2 -> ADP + phosphorylated protein tyrosine kinase 2 (substrate of Hog1); Saccharomyces cerevisiae [Zhu 2000]
- ATP + RAD9 -> ADP + phospho-RAD9 (high activity with Fus3, low activity with Hog1); Saccharomyces cerevisiae [Zhu 2000]
- ATP + RAD9p -> ADP + phospho-RAD9p (substrate of Hog1); Saccharomyces cerevisiae [Zhu 2000]
- ATP + Rck2 -> ADP + phosphorylated Rck2; Saccharomyces cerevisiae [Westfall 2006]
- ATP + Red1 -> ADP + phospho-Red1 (preferred substrate of Hog1); Saccharomyces cerevisiae [Zhu 2000]
- ATP + RRPSLSPPPPYR -> ADP + RRPpSLpSPPPPYR; Arabidopsis thaliana [Rayapuram 2018]
- ATP + RSK -> ADP + phosphorylated RSK (product: binding to ERK requires docking domain); Rattus norvegicus [Murphy 2006]
- ATP + RSYSPGYEGAAAAAPDRDR -> ADP + RpSYpSPGYEGAAAAAPDRDR; Arabidopsis thaliana [Rayapuram 2018]
- ATP + SAIPDTRPRTPIHESAATGR -> ADP + SAIPDTRPRpTPIHESAATGR; Arabidopsis thaliana [Rayapuram 2018]
- ATP + SC35-like splicing factor 30 -> ADP + phosphorylated SC35-like splicing factor 30; Arabidopsis thaliana [Rayapuram 2018]
- ATP + SCRAMMMEK2 -> ? (ERK1); synthetic construct [Fernandes 2007]
- ATP + SKDSNVTPDDDVSGMRSPSAFFK -> ADP + SKDSNVTPDDDVSGMRpSPSAFFK; Arabidopsis thaliana [Rayapuram 2018]
- ATP + Smad1 -> ADP + phosphorylated Smad1 (phosphorylation by MAP kinase inhibits Smad1 and the BMP-4/Smad1 signaling pathway, phosphorylation sites are S187, S195, S205, and S213, activity with Smad1 mutant S187/S195/S205/S213, overview); Xenopus laevis [Sater 2003]
- ATP + Smad3 -> ADP + phosphorylated Smad3 (substrate of MAPKs, e.g. ERK2, identification of phosphorylation sites Ser203, Ser207, and Thr187, Ser207 is the best phosphorylation site for ERK2, other MAPKs than ERK2 also phosphorylate Ser212); Mus musculus [Matsuura 2005]
- ATP + sodium channel Na(v)1.6 -> ADP + phosphorylated sodium channel Na(v)1.6; Rattus norvegicus [Stamboulian 2010]
- ATP + sodium channel Na(v)1.7 -> ADP + phosphorylated sodium channel Na(v)1.7; Rattus norvegicus [Stamboulian 2010]
- ATP + sodium channel Na(v)1.8 -> ADP + phosphorylated sodium channel Na(v)1.8; Rattus norvegicus [Stamboulian 2010]
- ATP + STE7ERK -> ? (ERK1); synthetic construct [Fernandes 2007]
- ATP + Swe1 -> ADP + phospho-Swe1 (substrate of Hog1); Saccharomyces cerevisiae [Zhu 2000]
- ATP + Swi6 -> ADP + phospho-Swi6 (substrate of Hog1); Saccharomyces cerevisiae [Zhu 2000]
- ATP + SYSPGYEGAAAAAPDRDR -> ADP + phosphorylated SYpSPGYEGAAAAAPDRDR; Arabidopsis thaliana [Rayapuram 2018]
- ATP + target of Myb protein 1 -> ADP + phosphorylated target of Myb protein 1; Arabidopsis thaliana [Rayapuram 2018]
- ATP + TEEGEMVNNNVSPMMHSR -> ADP + TEEGEMVNNNVpSPMMHSR; Arabidopsis thaliana [Rayapuram 2018]
- ATP + TLSYPTPPLNLQSPR -> ADP + TLSYPTPPLNLQpSPR; Arabidopsis thaliana [Rayapuram 2018]
- ATP + TPSRLAGMFSGTQDK -> ADP + pTPpSRLAGMFSGTQDK; Arabidopsis thaliana [Rayapuram 2018]
- ATP + transcription factor ATF2 -> ADP + phosphorylated transcription factor ATF2; Homo sapiens [Goedert 1997]
- ATP + transcription factor Djun -> ADP + phosphorylated transcription factor Djun; Drosophila melanogaster [Sluss 1996]
- ATP + transcription factor Elk-1 -> ADP + phosphorylated transcription factor Elk-1; Homo sapiens [Goedert 1997]
- ATP + transcription factor SAP-1 -> ADP + phosphorylated transcription factor SAP-1; Homo sapiens [Goedert 1997]
- ATP + trehalose-6-phosphatase synthase S8 -> ADP + phosphorylated trehalose-6-phosphatase synthase S8; Arabidopsis thaliana [Rayapuram 2018]
- ATP + TTFVPSTPPALKTTFVPSTPPALK -> ADP + TTFVPpSpTPPALKTTFVPpSTPPALK; Arabidopsis thaliana [Rayapuram 2018]
- ATP + Tub4p -> ADP + phospho-Tub4 (substrate of Hog1); Saccharomyces cerevisiae [Zhu 2000]
- ATP + TVANSPEALQSPHSSESAFALK -> ADP + TVANSPEALQpSPHSSESAFALK; Arabidopsis thaliana [Rayapuram 2018]
- ATP + tyrosine hydroxylase -> ADP + phosphorylated tyrosine hydroxylase (recombinant rat wild-type and S8A, S31A, S19A, and S40A mutant tyrosine hydroxylase substrates, phosphorylation at Ser8 and Ser31 by ERK1 and ERK2, ERK2 prefers the Ser31 phosphorylation site, no activity with substrate mutant S8A/S31A); Rattus norvegicus [Royo 2004]
- ATP + VLN3 -> ADP + phosphorylated VLN3; Arabidopsis thaliana [Rayapuram 2018]
- ATP + VVEEKPASPEPVKAEAEKPVEK -> ADP + VVEEKPApSPEPVKAEAEKPVEK; Arabidopsis thaliana [Rayapuram 2018]
- ATP + WRKY25 -> ADP + phosphorylated WRKY25 (the transcription factor is an in vitro substrate of MPK4); Arabidopsis thaliana [Andreasson 2005]
- ATP + WRKY33 -> ADP + phosphorylated WRKY33 (the transcription factor is an in vitro substrate of MPK4); Arabidopsis thaliana [Andreasson 2005]
- ATP + WSIP1 -> ADP + phosphorylated WSIP1; Arabidopsis thaliana [Rayapuram 2018]
- ATP + YEEMNKPSAPLTSHEPAMIPVAEEPDDSPIHGREESLVR -> ADP + YEEMNKPSAPLTSHEPAMIPVAEEPDDpSPIHGREESLVR; Arabidopsis thaliana [Rayapuram 2018]
- ATP + YSLVLDPNLDAGTPR -> ADP + YSLVLDPNLDAGpTPR; Arabidopsis thaliana [Rayapuram 2018]
- ATP + YVEEWVGPGSPMNSPR -> ADP + YVEEWVGPGSPMNpSPR; Arabidopsis thaliana [Rayapuram 2018]
- phosphoprotein -> ? (the MAPK is regulated in the MAPK signaling cascade by 2 mechanisms: 1. by MEK, EC 2.7.11.25, docking at the allosteric ED domain or the CD domain of MAPKs, or 2. by MKK7, MLK, JNK or MKP-7 docking at the scaffolding protein JIP in the JNK signaling pathway); vertebrata [Torii 2004]

References:
[Goedert 1997] Goedert, M.; Cuenda, A.; Craxton, M.; Jakes, R.; Cohen, P. Activation of the novel stress-activated protein kinase SAPK4 by cytokines and cellular stresses is mediated by SKK3 (MKK6); comparison of its substrate specificity with that of other SAP kinases (1997), EMBO J., 16, 3563-3571.
[Seger 1991] Seger, R.; Ahn, N.G.; Boulton, T.G.; Yancopoulos, G.D.; Panayotatos, N.; Radziejewska, E.; Ericsson, L.; Bratlien, R.L.; Cobb, M.H.; Krebs, E.G. Microtubule-associated protein 2 kinases, ERK1 and ERK2, undergo autophosphorylation on both tyrosine and threonine residues: implications for their mechanism of activation (1991), Proc. Natl. Acad. Sci. USA, 88, 6142-6146.
[Charest 1993] Charest, D.L.; Mordret, G.; Harder, K.W.; Jirik, F.; Pelech, S.L. Molecular cloning, expression, and characterization of the human mitogen-activated protein kinase p44erk1 (1993), Mol. Cell. Biol., 13, 4679-4690.
[Gaskins 1994] Gaskins, C.; Maeda, M.; Firtel, R.A. Identification and functional analysis of a developmentally regulated extracellular signal-regulated kinase gene in Dictyostelium discoideum (1994), Mol. Cell. Biol., 14, 6996-7012.
[Derijard 1994] Derijard, B.; Hibi, M.; Wu, I.H.; Barrett, T.; Su, B.; Deng, T.; Karin, M.; Davis, R.J. JNK1: a protein kinase stimulated by UV light and Ha-Ras that binds and phosphorylates the c-Jun activation domain (1994), Cell, 76, 1025-1037.
[Kallunki 1994] Kallunki, T.; Su, B.; Tsigelny, I.; Sluss, H.K.; Derijard, B.; Moore, G.; Davis, R.; Karin, M. JNK2 contains a specificity-determining region responsible for efficient c-Jun binding and phosphorylation (1994), Genes Dev., 8, 2996-3007.
[Kyriakis 1994] Kyriakis, J.M.; Banerjee, P.; Nikolakaki, E.; Dai, T.; Rubie, E.A.; Ahmad, M.F.; Avruch, J.; Woodgett, J.R. The stress-activated protein kinase subfamily of c-Jun kinases (1994), Nature, 369, 156-160.
[Mohit 1995] Mohit, A.A.; Martin, J.H.; Miller, C.A. P493F12 kinase: a novel MAP kinase expressed in a subset of neurons in the human nervous system (1995), Neuron, 14, 67-78.
[Sluss 1996] Sluss, H.K.; Han, Z.; Barrett, T.; Davis, R.J.; Ip, Y.T. A JNK signal transduction pathway that mediates morphogenesis and an immune response in Drosophila (1996), Genes Dev., 10, 2745-2758.
[Jonak 1995] Jonak, C.; Kiegerl, S.; Lloyd, C.; Chan, J.; Hirt, H. MMK2, a novel alfalfa MAP kinase, specifically complements the yeast MPK1 function (1995), Mol. Gen. Genet., 248, 686-694.
[Wilson 1995] Wilson, C.; Anglmayer, R.; Vicente, O.; Heberle-Bors, E. Molecular cloning, functional expression in Escherichia coli, and characterization of multiple mitogen-activated-protein kinases from tobacco (1995), Eur. J. Biochem., 233, 249-257.
[Turgeon 2000] Turgeon, B.; Saba-El-Leil, M.K.; Meloche, S. Cloning and characterization of mouse extracellular-signal-regulated protein kinase 3 as a unique gene product of 100 kDa (2000), Biochem. J., 346, 169-175.
[Biondi 2003] Biondi, R.M.; Nebreda, A.R. Signalling specificity of Ser/Thr protein kinases through docking-site-mediated interactions (2003), Biochem. J., 372, 1-13.
[Zhu 2000] Zhu, H.; Klemic, J.F.; Chang, S.; Bertone, P.; Casamayor, A.; Klemic, K.G.; Smith, D.; Gerstein, M.; Reed, M.A.; Snyder, M. Analysis of yeast protein kinases using protein chips (2000), Nat. Genet., 26, 283-289.
[Szafranska 2005a] Szafranska, A.E.; Luo, X.; Dalby, K.N. Following in vitro activation of mitogen-activated protein kinases by mass spectrometry and tryptic peptide analysis: purifying fully activated p38 mitogen-activated protein kinase alpha (2005), Anal. Biochem., 336, 1-10.
[Royo 2004] Royo, M.; Daubner, S.C.; Fitzpatrick, P.F. Specificity of the MAP kinase ERK2 for phosphorylation of tyrosine hydroxylase (2004), Arch. Biochem. Biophys., 423, 247-252.
[Matsuura 2005] Matsuura, I.; Wang, G.; He, D.; Liu, F. Identification and characterization of ERK MAP kinase phosphorylation sites in Smad3 (2005), Biochemistry, 44, 12546-12553.
[Tudan 2004] Tudan, C.; Jackson, J.K.; Higo, T.T.; Hampong, M.; Pelech, S.L.; Burt, H.M. Calcium pyrophosphate dihydrate crystal associated induction of neutrophil activation and repression of TNF-alpha-induced apoptosis is mediated by the p38 MAP kinase (2004), Cell. Signal., 16, 211-221.
[Sater 2003] Sater, A.K.; El-Hodiri, H.M.; Goswami, M.; Alexander, T.B.; Al-Sheikh, O.; Etkin, L.D.; Akif Uzman, J. Evidence for antagonism of BMP-4 signals by MAP kinase during Xenopus axis determination and neural specification (2003), Differentiation, 71, 434-444.
[Andreasson 2005] Andreasson, E.; Jenkins, T.; Brodersen, P.; Thorgrimsen, S.; Petersen, N.H.; Zhu, S.; Qiu, J.L.; Micheelsen, P.; Rocher, A.; Petersen, M.; Newman, M.A.; Bjorn Nielsen, H.; Hirt, H.; Somssich, I.; Mattsson, O.; Mundy, J. The MAP kinase substrate MKS1 is a regulator of plant defense responses (2005), EMBO J., 24, 2579-2589.
[Torii 2004] Torii, S.; Nakayama, K.; Yamamoto, T.; Nishida, E. Regulatory mechanisms and function of ERK MAP kinases (2004), J. Biochem., 136, 557-561.
[Buckley 2004] Buckley, C.T.; Sekiya, F.; Kim, Y.J.; Rhee, S.G.; Caldwell, K.K. Identification of phospholipase C-gamma1 as a mitogen-activated protein kinase substrate (2004), J. Biol. Chem., 279, 41807-41814.
[Sigoillot 2005] Sigoillot, F.D.; Kotsis, D.H.; Serre, V.; Sigoillot, S.M.; Evans, D.R.; Guy, H.I. Nuclear localization and mitogen-activated protein kinase phosphorylation of the multifunctional protein CAD (2005), J. Biol. Chem., 280, 25611-25620.
[Edmunds 2004] Edmunds, J.W.; Mahadevan, L.C. MAP kinases as structural adaptors and enzymatic activators in transcription complexes (2004), J. Cell Sci., 117, 3715-3723.
[Miller 2005] Miller, A.L.; Webb, M.S.; Copik, A.J.; Wang, Y.; Johnson, B.H.; Kumar, R.; Thompson, E.B. p38 Mitogen-activated protein kinase (MAPK) is a key mediator in glucocorticoid-induced apoptosis of lymphoid cells: correlation between p38 MAPK activation and site-specific phosphorylation of the human glucocorticoid receptor at serine 211 (2005), Mol. Endocrinol., 19, 1569-1583.
[Fitzgerald 2003] Fitzgerald, C.E.; Patel, S.B.; Becker, J.W.; Cameron, P.M.; Zaller, D.; Pikounis, V.B.; O'Keefe, S.J.; Scapin, G. Structural basis for p38alpha MAP kinase quinazolinone and pyridol-pyrimidine inhibitor specificity (2003), Nat. Struct. Biol., 10, 764-769.
[Uddin 2004] Uddin, S.; Ah-Kang, J.; Ulaszek, J.; Mahmud, D.; Wickrema, A. Differentiation stage-specific activation of p38 mitogen-activated protein kinase isoforms in primary human erythroid cells (2004), Proc. Natl. Acad. Sci. USA, 101, 147-152.
[Fernandes 2007] Fernandes, N.; Bailey, D.E.; Vanvranken, D.L.; Allbritton, N.L. Use of docking peptides to design modular substrates with high efficiency for mitogen-activated protein kinase extracellular signal-regulated kinase (2007), ACS Chem. Biol., 2, 665-673.
[Zhao 2006] Zhao, Y.; Chen, R.H. Mps1 phosphorylation by MAP kinase is required for kinetochore localization of spindle-checkpoint proteins (2006), Curr. Biol., 16, 1764-1769.
[Westfall 2006] Westfall, P.J.; Thorner, J. Analysis of mitogen-activated protein kinase signaling specificity in response to hyperosmotic stress: use of an analog-sensitive HOG1 allele (2006), Eukaryot. Cell, 5, 1215-1228.
[Spiliotis 2006] Spiliotis, M.; Konrad, C.; Gelmedin, V.; Tappe, D.; Brueckner, S.; Moesch, H.U.; Brehm, K. Characterisation of EmMPK1, an ERK-like MAP kinase from Echinococcus multilocularis which is activated in response to human epidermal growth factor (2006), Int. J. Parasitol., 36, 1097-1112.
[ter Haar 2007] ter Haar, E.; Prabhakar, P.; Prabakhar, P.; Liu, X.; Lepre, C. Crystal structure of the p38 alpha-MAPKAP kinase 2 heterodimer (2007), J. Biol. Chem., 282, 9733-9739.
[Hansen 2007] Hansen, T.E.; Jorgensen, J.B. Cloning and characterisation of p38 MAP kinase from Atlantic salmon A kinase important for regulating salmon TNF-2 and IL-1beta expression (2007), Mol. Immunol., 44, 3137-3146.
[Murphy 2006] Murphy, L.O.; Blenis, J. MAPK signal specificity: the right place at the right time (2006), Trends Biochem. Sci., 31, 268-275.
[Gelmedin 2008] Gelmedin, V.; Caballero-Gamiz, R.; Brehm, K. Characterization and inhibition of a p38-like mitogen-activated protein kinase (MAPK) from Echinococcus multilocularis: antiparasitic activities of p38 MAPK inhibitors (2008), Biochem. Pharmacol., 76, 1068-1081.
[Lee 2008b] Lee, S.J.; Park, S.S.; Lee, U.S.; Kim, W.J.; Moon, S.K. Signaling pathway for TNF-alpha-induced MMP-9 expression: Mediation through p38 MAP kinase, and inhibition by anti-cancer molecule magnolol in human urinary bladder cancer 5637 cells (2008), Int. Immunopharmacol., 8, 1821-1826.
[Zhang 2008] Zhang, Y.Y.; Mei, Z.Q.; Wu, J.W.; Wang, Z.X. Enzymatic activity and substrate specificity of mitogen-activated protein kinase p38alpha in different phosphorylation states (2008), J. Biol. Chem., 283, 26591-26601.
[Humphries 2009] Humphries, P.S.; Lafontaine, J.A.; Agree, C.S.; Alexander, D.; Chen, P.; Do, Q.Q.; Li, L.Y.; Lunney, E.A.; Rajapakse, R.J.; Siegel, K.; Timofeevski, S.L.; Wang, T.; Wilhite, D.M. Synthesis and SAR of 4-substituted-2-aminopyrimidines as novel c-Jun N-terminal kinase (JNK) inhibitors (2009), Bioorg. Med. Chem. Lett., 19, 2099-2102.
[Shin 2009] Shin, Y.; Chen, W.; Habel, J.; Duckett, D.; Ling, Y.Y.; Koenig, M.; He, Y.; Vojkovsky, T.; LoGrasso, P.; Kamenecka, T.M. Synthesis and SAR of piperazine amides as novel c-jun N-terminal kinase (JNK) inhibitors (2009), Bioorg. Med. Chem. Lett., 19, 3344-3347.
[De 2009a] De, S.K.; Chen, L.H.; Stebbins, J.L.; Machleidt, T.; Riel-Mehan, M.; Dahl, R.; Chen, V.; Yuan, H.; Barile, E.; Emdadi, A.; Murphy, R.; Pellecchia, M. Discovery of 2-(5-nitrothiazol-2-ylthio)benzo[d]thiazoles as novel c-Jun N-terminal kinase inhibitors (2009), Bioorg. Med. Chem., 17, 2712-2717.
[De 2010] De, S.K.; Chen, V.; Stebbins, J.L.; Chen, L.H.; Cellitti, J.F.; Machleidt, T.; Barile, E.; Riel-Mehan, M.; Dahl, R.; Yang, L.; Emdadi, A.; Murphy, R.; Pellecchia, M. Synthesis and optimization of thiadiazole derivatives as a novel class of substrate competitive c-Jun N-terminal kinase inhibitors (2010), Bioorg. Med. Chem., 18, 590-596.
[Hyun 2010] Hyun, T.K.; Havlicek, L.; Strnad, M.; Roitsch, T. Trisubstituted purines are useful tools for developing potent plant mitogen-activated protein kinase inhibitors (2010), Biosci. Biotechnol. Biochem., 74, 553-557.
[Daouti 2009] Daouti, S.; Wang, H.; Li, W.H.; Higgins, B.; Kolinsky, K.; Packman, K.; Specian, A.; Kong, N.; Huby, N.; Wen, Y.; Xiang, Q.; Podlaski, F.J.; He, Y.; Fotouhi, N.; Heimbrook, D.; Niu, H. Characterization of a novel mitogen-activated protein kinase kinase 1/2 inhibitor with a unique mechanism of action for cancer therapy (2009), Cancer Res., 69, 1924-1932.
[Beretta 2009] Beretta, F.; Bassani, S.; Binda, E.; Verpelli, C.; Bello, L.; Galli, R.; Passafaro, M. The GluR2 subunit inhibits proliferation by inactivating Src-MAPK signalling and induces apoptosis by means of caspase 3/6-dependent activation in glioma cells (2009), Eur. J. Neurosci., 30, 25-34.
[Fahrenholz 2009] Fahrenholz, M.; Real, R.; Kueken, A.; Saxena, A.; Orzechowski, H.D. Single low-dose administration of pharmacological inhibitor of mitogen-activated ERK kinase to the adventitia of the injured rat carotid artery suppresses neointima formation and inhibits nuclear ERK signaling (2009), Eur. J. Pharmacol., 617, 90-96.
[Montalban 2010] Montalban, A.G.; Boman, E.; Chang, C.D.; Ceide, S.C.; Dahl, R.; Dalesandro, D.; Delaet, N.G.; Erb, E.; Ernst, J.; Gibbs, A.; Kahl, J.; Kessler, L.; Lundstroem, J.; Miller, S.; Nakanishi, H.; Roberts, E.; Saiah, E.; Sullivan, R.; Wang, Z.; Larson, C.J. KR-003048, a potent, orally active inhibitor of p38 mitogen-activated protein kinase (2010), Eur. J. Pharmacol., 632, 93-102.
[Lizarraga-Mollinedo 2010] Lizarraga-Mollinedo, E.; Fernandez-Millan, E.; de Miguel-Santos, L.; Martinez-Honduvilla, C.J.; Alvarez, C.; Escriva, F. Early undernutrition increases glycogen content and reduces the activated forms of GSK3, AMPK, p38 MAPK, and JNK in the cerebral cortex of suckling rats (2010), J. Neurochem., 112, 123-133.
[Stamboulian 2010] Stamboulian, S.; Choi, J.S.; Ahn, H.S.; Chang, Y.W.; Tyrrell, L.; Black, J.A.; Waxman, S.G.; Dib-Hajj, S.D. ERK1/2 mitogen-activated protein kinase phosphorylates sodium channel Na(v)1.7 and alters its gating properties (2010), J. Neurosci., 30, 1637-1647.
[Hope 2009] Hope, H.R.; Anderson, G.D.; Burnette, B.L.; Compton, R.P.; Devraj, R.V.; Hirsch, J.L.; Keith, R.H.; Li, X.; Mbalaviele, G.; Messing, D.M.; Saabye, M.J.; Schindler, J.F.; Selness, S.R.; Stillwell, L.I.; Webb, E.G.; Zhang, J.; Monahan, J.B. Anti-inflammatory properties of a novel N-phenyl pyridinone inhibitor of p38 mitogen-activated protein kinase: preclinical-to-clinical translation (2009), J. Pharmacol. Exp. Ther., 331, 882-895.
[Ding 2009] Ding, H.; Zhang, A.; Wang, J.; Lu, R.; Zhang, H.; Zhang, J.; Jiang, M. Identity of an ABA-activated 46 kDa mitogen-activated protein kinase from Zea mays leaves: partial purification, identification and characterization (2009), Planta, 230, 239-251.
[Bardwell 2015] Bardwell, A.J.; Bardwell, L. Two hydrophobic residues can determine the specificity of mitogen-activated protein kinase docking interactions (2015), J. Biol. Chem., 290, 26661-26674.
[Choi 2015] Choi, Y.H.; Yang, D.J.; Kulkarni, A.; Moh, S.H.; Kim, K.W. Mycosporine-like amino acids promote wound healing through focal adhesion kinase (FAK) and mitogen-activated protein kinases (MAP kinases) signaling pathway in keratinocytes (2015), Mar. Drugs, 13, 7055-7066.
[Kohoutova 2015] Kohoutova, L.; Kourova, H.; Nagy, S.K.; Volc, J.; Halada, P.; Meszaros, T.; Meskiene, I.; Boegre, L.; Binarova, P. The Arabidopsis mitogen-activated protein kinase 6 is associated with gamma-tubulin on microtubules, phosphorylates EB1c and maintains spindle orientation under nitrosative stress (2015), New Phytol., 207, 1061-1074.
[Naidu 2016] Naidu, S.; Sutherland, C.; Zhang, Y.; Risco, A.; de la Vega, L.; Caunt, C.; Hastie, C.; Lamont, D.; Torrente, L.; Chowdhry, S.; Benjamin, I.; Keyse, S.; Cuenda, A.; Dinkova-Kostovaa, A. Heat shock factor 1 is a substrate for p38 mitogen-activated protein kinases (2016), Mol. Cell. Biol., 36, 2403-2417 .
[Rayapuram 2018] Rayapuram, N.; Bigeard, J.; Alhoraibi, H.; Bonhomme, L.; Hesse, A.; Vinh, J.; Hirt, H.; Pflieger, D. Quantitative phosphoproteomic analysis reveals shared and specific targets of Arabidopsis mitogen-activated protein kinases (MAPKs) MPK3, MPK4, and MPK6 (2018), Mol. Cell. Proteomics, 17, 61-80 .